Organism: Staphylococcus aureus (strain Mu50 / ATCC 700699)

Sub-pathway: malonyl-CoA from acetyl-CoA
Step 1 of 1: Acetyl-coenzyme A carboxylase carboxyl transferase subunit alpha, gene accA (SAV1700), UniProt Q99TG3, EC 2.1.3.15
  N(6)-carboxybiotinyl-L-lysyl-[protein] + acetyl-CoA = N(6)-biotinyl-L-lysyl-[protein] + malonyl-CoA [RHEA:54728]
  Location: Cytoplasm
  Function: Component of the acetyl coenzyme A carboxylase (ACC) complex. First, biotin carboxylase catalyzes the carboxylation of biotin on its carrier protein (BCCP) and then the CO(2) group is transferred by the carboxyltransferase to acetyl-CoA to form malonyl-CoA.
  Evidence for the pathway: by sequence model
Step 1 of 1: Acetyl-coenzyme A carboxylase carboxyl transferase subunit beta, gene accD (SAV1701), UniProt Q99TG2, EC 2.1.3.15
  N(6)-carboxybiotinyl-L-lysyl-[protein] + acetyl-CoA = N(6)-biotinyl-L-lysyl-[protein] + malonyl-CoA [RHEA:54728]
  Cofactors: Zn(2+)
  Location: Cytoplasm
  Function: Component of the acetyl coenzyme A carboxylase (ACC) complex. Biotin carboxylase (BC) catalyzes the carboxylation of biotin on its carrier protein (BCCP) and then the CO(2) group is transferred by the transcarboxylase to acetyl-CoA to form malonyl-CoA.
  Evidence for the pathway: by sequence model

Pathway: malonyl-CoA biosynthesis (lipid metabolism) in Staphylococcus aureus (strain Mu50 / ATCC 700699).
